Enzyme class EC 1.10.-.-: Oxidoreductases > Acting on diphenols and related substances as donors

Members:

- EC 1.10.1.-: With NAD(+) or NADP(+) as acceptor
- EC 1.10.2.-: With a cytochrome as acceptor
- EC 1.10.3.-: With oxygen as acceptor
- EC 1.10.5.-: With a quinone or related compound as acceptor
- EC 1.10.9.-: With a copper protein as acceptor
- EC 1.10.98.-: With other, known, acceptors
- EC 1.10.99.-: With other acceptors
